MON1B
Type: protein
Organism: Homo sapiens
Identifier: Q7L1V2
Protein name: Vacuolar fusion protein MON1 homolog B

Targets:
MON1B is a component of MON1-CCZ1 guanyl-nucleotide exchange factor complex, MON1B variant (complex). PMID 33144569
MON1B is a component of MON1-CCZ1B guanyl-nucleotide exchange factor complex, MON1B variant (complex). PMID 33144569